# 2,4-dichlorophenol 6-monooxygenase
KEGG ortholog K10676
Symbol: tfdB
EC: 1.14.13.20

Reactions catalysed
  2,4-Dichlorophenol + Oxygen + NADPH + H+ <=> 3,5-Dichlorocatechol + NADP+ + H2O (R03997)
  4-Chlorophenol + Oxygen + NADPH + H+ <=> 4-Chlorocatechol + NADP+ + H2O (R05441)

Pathways
  Chlorocyclohexane and chlorobenzene degradation (map00361)
  Metabolic pathways (map01100)
  Microbial metabolism in diverse environments (map01120)
  Degradation of aromatic compounds (map01220)

Functional classification
  Enzymes > 1. Oxidoreductases > 1.14  Acting on paired donors, with incorporation or reduction of molecular oxygen > 1.14.13  With NADH or NADPH as one donor, and incorporation of one atom of oxygen into the other donor > 1.14.13.20  2,4-dichlorophenol 6-monooxygenase

Cross-references
  GO: 0018666

References
  Perkins EJ et al. Organization and sequence analysis of the 2,4-dichlorophenol hydroxylase and dichlorocatechol oxidative operons of plasmid pJP4. J Bacteriol 172:2351-9 (1990) PMID:2185214
